Organism: Leptospira interrogans serogroup Icterohaemorrhagiae serovar copenhageni (strain Fiocruz L1-130)

Member: tRNA (guanine-N(7)-)-methyltransferase, gene trmB (LIC_10126), UniProt Q72W15, EC 2.1.1.33
  guanosine(46) in tRNA + S-adenosyl-L-methionine = N(7)-methylguanosine(46) in tRNA + S-adenosyl-L-homocysteine [RHEA:42708]
  Function: Catalyzes the formation of N(7)-methylguanine at position 46 (m7G46) in tRNA.
  Evidence for the pathway: by sequence model

Pathway: N(7)-methylguanine-tRNA biosynthesis (trna modification) in Leptospira interrogans serogroup Icterohaemorrhagiae serovar copenhageni (strain Fiocruz L1-130).
